18 reactions in ModelSEED biochemistry, ordered through shared intermediates.

1. UDP-galactose + 5-Hydroxylysine <=> UDP + H+ + Procollagen 5-(D-galactosyl)-L-lysine
  UDPgalactose:procollagen-5-hydroxy-L-lysine D-galactosyltransferase, rxn02423; EC 2.4.1.50
2. UDP-glucose + Procollagen 5-(D-galactosyl)-L-lysine <=> UDP + 1,2-D-Glucosyl-5-D-(galactosyloxy)-L-lysine-procollagen
  UDPglucose:5-(D-galactosyloxy)-L-lysine-procollagen D-glucosyltransferase, rxn06708; EC 2.4.1.66
3. Protein serine + Dolichyl phosphate D-mannose <=> Dolichyl phosphate + (Man)1(Ser/Thr)1
  unnamed reaction, rxn39838
4. UDP-N-acetylglucosamine + (Man)1(Ser/Thr)1 <=> UDP + (GlcNAc)1(Man)1(Ser/Thr)1
  unnamed reaction, rxn39837
5. UDP-N-acetylglucosamine + (GlcNAc)1(Man)1(Ser/Thr)1 <=> UDP + (GlcNAc)2(Man)1(Ser/Thr)1
  unnamed reaction, rxn39839
6. GDP-L-fucose + Protein serine <=> GDP + (LFuc)1(Ser/Thr)1
  GDP-beta-L-fucose:polypeptide O-alpha-L-fucosyltransferase, rxn39936
7. UDP-N-acetylglucosamine + (LFuc)1(Ser/Thr)1 <=> UDP + (GlcNAc)1(LFuc)1(Ser/Thr)1
  UDP-D-GlcNAc:O-L-fucosylpeptide 3-beta-N-acetyl-D-glucosaminyltransferase, rxn39937
8. UDP-galactose + (GlcNAc)1(LFuc)1(Ser/Thr)1 <=> UDP + (Gal)1(GlcNAc)1(LFuc)1(Ser/Thr)1
  unnamed reaction, rxn39940
9. CMP-N-acetylneuraminate + (Gal)1(GlcNAc)1(LFuc)1(Ser/Thr)1 <=> CMP + (Gal)1(GlcNAc)1(LFuc)1(Neu5Ac)1(Ser/Thr)1
  CMP-N-acetylneuraminate:beta-D-galactosyl-(1->4)-N-acetyl-D-glucosaminyl-glycoprotein alpha-(2->3)-N-acetylneuraminyltransferase, rxn39938
10. UDP-N-acetylglucosamine + Protein serine <=> UDP + (GlcNAc)1(Ser/Thr)1
  unnamed reaction, rxn39945
11. UDP-glucose + Protein serine <=> UDP + (Glc)1(Ser)1
  unnamed reaction, rxn39946
12. UDP-xylose + (Glc)1(Ser)1 <=> UDP + (Glc)1(Xyl)1(Ser)1
  unnamed reaction, rxn39935
13. CMP-N-acetylneuraminate + (Gal)1(GlcNAc)1(LFuc)1(Ser/Thr)1 <=> CMP + (Gal)1(GlcNAc)1(LFuc)1(Neu5Ac)1(Ser/Thr)1
  CMP-N-acetylneuraminate:beta-D-galactosyl-(1->4)-N-acetyl-beta-D-glucosamine alpha-(2->6)-N-acetylneuraminyltransferase, rxn39939
14. GDP-mannose + (Man)1(Ser/Thr)1 <=> GDP + (Man)2(Ser/Thr)1
  unnamed reaction, rxn39941
15. GDP-mannose + (Man)2(Ser/Thr)1 <=> GDP + (Man)3(Ser/Thr)1
  unnamed reaction, rxn39942
16. GDP-mannose + (Man)3(Ser/Thr)1 <=> GDP + (Man)4(Ser/Thr)1
  unnamed reaction, rxn39943
17. GDP-mannose + (Man)4(Ser/Thr)1 <=> GDP + (Man)5(Ser/Thr)1
  unnamed reaction, rxn39944
18. UDP-glucose + (LFuc)1(Ser/Thr)1 <=> UDP + (Glc)1(LFuc)1(Ser/Thr)1
  unnamed reaction, rxn39947

The KEGG pathway above is Other types of O-glycan biosynthesis.